benzene oxide
organism not stated, Comparative Toxicogenomics Database, MeSH C023372

Interactions in context:
- GSTM1 protein affects the metabolism of benzene oxide (PMID 22153878)
- GSTT1 protein affects the metabolism of benzene oxide (PMID 22153878)
